EC 2.3.1.222: phosphate propanoyltransferase

Reaction catalysed:
- propanoyl-CoA + phosphate = propanoyl phosphate + CoA
Comments:
- Part of the degradation pathway for 1,2-propanediol.
- Formerly EC 2.3.1.n10.
Class: Transferases (EC 2.-.-.-) > Acyltransferases (EC 2.3.-.-) > Transferring groups other than amino-acyl groups (EC 2.3.1.-)
Rhea reactions: propanoyl-CoA + phosphate = propanoyl phosphate + CoA (RHEA:28046)
Cofactors recorded on its proteins: Zn(2+) (23)
Pathways recorded on its proteins:
- Polyol metabolism; 1,2-propanediol degradation (22)
- Metabolic intermediate biosynthesis; acetyl-CoA biosynthesis; acetyl-CoA from acetate (1)

Swiss-Prot proteins (24 in 23 organisms):
- Alkaliphilus metalliredigens (strain QYMF): pduL (A6TJX7)
- Citrobacter freundii: pduL (B1VB71)
- Citrobacter koseri (strain ATCC BAA-895 / CDC 4225-83 / SGSC4696): pduL (A8AEM8)
- Citrobacter rodentium (strain ICC168) (Citrobacter freundii biotype 4280): pduL (D2TPR5)
- Clostridioides difficile (strain 630) (Peptoclostridium difficile): pduL (Q187N2)
- Clostridium novyi (strain NT): pduL (A0Q2W0)
- Enterococcus faecalis (strain ATCC 700802 / V583): pduL (Q834M4)
- Escherichia fergusonii (strain ATCC 35469 / DSM 13698 / CCUG 18766 / IAM 14443 / JCM 21226 / LMG 7866 / NBRC 102419 / NCTC 12128 / CDC 0568-73): pduL (B7LTW5)
- Klebsiella pneumoniae subsp. pneumoniae (strain ATCC 700721 / MGH 78578): pduL (A6TDD9)
- Lachnoclostridium phytofermentans (strain ATCC 700394 / DSM 18823 / ISDg) (Clostridium phytofermentans): pduL (A9KN62)
- Leptotrichia buccalis (strain ATCC 14201 / DSM 1135 / JCM 12969 / NCTC 10249 / C-1013-b): pduL (C7NCT6)
- Levilactobacillus brevis (strain ATCC 367 / BCRC 12310 / CIP 105137 / JCM 1170 / LMG 11437 / NCIMB 947 / NCTC 947) (Lactobacillus brevis): pduL (Q03Q37)
- Limosilactobacillus reuteri (strain DSM 20016) (Lactobacillus reuteri): pduL (A5VMA5)
- Listeria monocytogenes serovar 1/2a (strain ATCC BAA-679 / EGD-e): pduL (Q8Y7T9)
- Planctopirus limnophila (strain ATCC 43296 / DSM 3776 / IFAM 1008 / Mu 290) (Planctomyces limnophilus): pduL (D5SXM0)
- Priestia megaterium (strain DSM 319 / IMG 1521) (Bacillus megaterium): pduL (D5DKA5)
- Rhodobacter capsulatus (strain ATCC BAA-309 / NBRC 16581 / SB1003): pduL (D5AKU6)
- Rhodopseudomonas palustris (strain BisB18): pduL (Q21A54)
- Salmonella arizonae (strain ATCC BAA-731 / CDC346-86 / RSK2980): pduL (A9MLP6)
- Salmonella typhimurium (strain LT2 / SGSC1412 / ATCC 700720): pduL (Q9XDN5), pta (Q8ZND6)
- Sebaldella termitidis (strain ATCC 33386 / NCTC 11300): pduL (D1AFM9)
- Shewanella putrefaciens (strain CN-32 / ATCC BAA-453): pduL (A4Y1V6)
- Thermotoga maritima (strain ATCC 43589 / DSM 3109 / JCM 10099 / NBRC 100826 / MSB8): pduL (Q9WYK8)
